Methionine Metabolism in Escherichia coli UTI89
Subsystem of iUTI89_1310, a genome-scale metabolic model of Escherichia coli UTI89. It holds 14 reactions and 13 genes.

- S-Adenosyl-L-homocysteine + H2O -> Adenine + S-Ribosyl-L-homocysteine in the cytosol. S-adenosylhomocysteine nucleosidase (EC 3.2.2.9), encoded by mtn.
- S-Ribosyl-L-homocysteine -> 4,5-dihydroxy-2,3-pentanedione + L-Homocysteine in the cytosol. S-ribosylhomocysteine cleavage enzyme (EC 4.4.1.21), encoded by luxS.
- 4,5-dihydroxy-2,3-pentanedione -> (2R,4S)-2-methyl-2,4-dihydroxydihydrofuran-3-one in the cytosol. 4,5-dihydroxy-2,3-pentanedione cyclization (spontaneous), spontaneous (no gene).
- H2O + (2R,4S)-2-methyl-2,4-dihydroxydihydrofuran-3-one -> (2R,4S)-2-methyl-2,3,3,4-tetrahydroxytetrahydrofuran in the cytosol. (2R,4S)-2-methyl-2,3,3,4-tetrahydroxytetrahydrofuran synthesis (spontaneous), spontaneous (no gene).
- 4,5-dihydroxy-2,3-pentanedione -> H2O + 4-hydroxy-5-methyl-3(2H)-furanone in the cytosol. 4,5-dihydroxy-2,3-pentanedione cyclization (spontaneous), spontaneous (no gene).
- 5-Methyltetrahydrofolate + L-Homocysteine -> H+ + L-Methionine + 5,6,7,8-Tetrahydrofolate in the cytosol. Methionine synthase (EC 2.1.1.13), encoded by metH or metE.
- ATP + H2O + L-Methionine -> S-Adenosyl-L-methionine + Phosphate + Diphosphate in the cytosol. Methionine adenosyltransferase (EC 2.5.1.6), encoded by metK.
- Hydrogen peroxide + L-Methionine -> H2O + L-Methionine Sulfoxide in the cytosol. Methionine oxidation (spontaneous), spontaneous (no gene).
- L-Methionine Sulfoxide + Reduced thioredoxin -> H2O + L-Methionine + Oxidized thioredoxin in the cytosol. L-methionine-S-oxide reductase (EC 1.8.4.14, 1.8.4.13), encoded by (msrA and trxC) or (msrA and trxA).
- Hydrogen peroxide + L-Methionine -> H2O + L-methionine-R-sulfoxide in the cytosol. Methionine oxidation 2 (spontaneous), spontaneous (no gene).
- L-methionine-R-sulfoxide + Reduced thioredoxin -> H2O + L-Methionine + Oxidized thioredoxin in the cytosol. L-methionine-R-sulfoxide reductase (EC 1.8.4.14), encoded by (msrB and trxC) or (msrB and trxA).
- L-Homoserine + Succinyl-CoA -> CoA + O-Succinyl-L-homoserine in the cytosol. Homoserine O-succinyltransferase (EC 2.3.1.46), encoded by metA.
- L-Cysteine + O-Succinyl-L-homoserine -> L-Cystathionine + H+ + Succinate in the cytosol. O-succinylhomoserine lyase (L-cysteine) (EC 2.5.1.48), encoded by metB.
- L-Cystathionine + H2O -> L-Homocysteine + Ammonium + Pyruvate in the cytosol. Cystathionine b-lyase (EC 4.4.1.8), encoded by malY or metC.